MNXR156841: Exchange of HisProLys

Reaction: Histidyl-Prolyl-Lysine [side 1] = Histidyl-Prolyl-Lysine [side 2]
Mass and charge balanced. Transport between compartments.
Compounds:
- Histidyl-Prolyl-Lysine (MNXM744750; biggM:hisprolys), C17H29N6O4, charge 1, SMILES N[C@H](CC1=CNC=N1)C(=O)N1CCC[C@@H]1C(=O)N[C@H](CCCC[NH3+])C(=O)O

The same reaction in each source database:
- BiGG EX_hisprolys_e (Exchange of HisProLys): Histidyl-Prolyl-Lysine [model boundary] = Histidyl-Prolyl-Lysine [extracellular]
